Possible Homo sapiens genes, matched automatically to the figure's text: TREM2, HGF, CX3CR1, TLR9, IGF1, PC

Caption: Microglial derived signals determine NSC survival and differentiation in EAE. Conversely, NSC derived signals cause immunomodulation in microglia via paracrine factors and signaling pathways. Resting microglia stimulated by IL-4 in vitro, promotes Insulin-like growth factor-1 (IGF-1) mediated oligodendrogenesis from adult NPCs in mice []. On the other hand, microglia-derived tumor necrosis factor-alpha (TNF-α) induced the expression of the BH3 (Bcl-2 homology domain-3) in NPCs by an NF-k B (nuclear factor- kB)-dependent mechanism and, increases NPC apoptosis by a mitochondrial pathway []. Soluble factors released from mouse microglial cells direct the migration of NPCs in vitro and in vivo []. In the EAE brain, microglia produce stromal cell-derived factor-1 (SDF-1), monocyte chemo-attractant protein-1 (MCP-1) and hepatocyte growth factor (HGF), responsible for the inflammation-induced attraction of transplanted NPCs into white matter lesions []. In an allogeneic co-culture model, both human NPCs and microglia showed increased survival and proliferation, and the release of transforming growth factor-β (TGF-β) was also upregulated. NSCs can induce a significant up-regulation of the surface molecules CX3CR1 on microglia which is associated with a neuroprotective phenotype, and triggering receptor expressed on myeloid cells-2 (TREM2) [, , , ].
Paper: Neural Stem Cell-based Regenerative Approaches for the Treatment of Multiple Sclerosis. Juan Xiao, et al. Mol Neurobiol. ;55(4):3152-3171. PMC5668198, F1
Pathway figure: Neural Stem Cell-based Regenerative Approaches for the Treatment of Multiple Sclerosis
